GDP-alpha-D-mannose biosynthesis in Escherichia coli

Class: Nucleotide-sugar biosynthesis

Sub-pathway: alpha-D-mannose 1-phosphate from D-fructose 6-phosphate
Step 2 of 2: Phosphomannomutase, gene manB, UniProt P37742, EC 5.4.2.8
  alpha-D-mannose 1-phosphate = D-mannose 6-phosphate [RHEA:11140]
  Cofactors: Mg(2+)
  Function: Involved in GDP-mannose biosynthesis which serves as the activated sugar nucleotide precursor for mannose residues in cell surface polysaccharides. This enzyme participates in synthesis of the LPS O7 antigen.
Step 2 of 2: Phosphomannomutase, gene manB, UniProt P37755, EC 5.4.2.8
  alpha-D-mannose 1-phosphate = D-mannose 6-phosphate [RHEA:11140]
  Cofactors: Mg(2+)
  Function: Involved in GDP-mannose biosynthesis which serves as the activated sugar nucleotide precursor for mannose residues in cell surface polysaccharides. This enzyme participates in synthesis of the LPS O9 antigen.

Sub-pathway: GDP-alpha-D-mannose from alpha-D-mannose 1-phosphate (GTP route)
Step 1 of 1: Mannose-1-phosphate guanylyltransferase, gene manC, UniProt P37741, EC 2.7.7.13
  alpha-D-mannose 1-phosphate + GTP + H(+) = GDP-alpha-D-mannose + diphosphate [RHEA:15229]
Step 1 of 1: Mannose-1-phosphate guanylyltransferase, gene manC, UniProt P37753, EC 2.7.7.13
  alpha-D-mannose 1-phosphate + GTP + H(+) = GDP-alpha-D-mannose + diphosphate [RHEA:15229]
  Function: Involved in GDP-mannose biosynthesis which serves as the activated sugar nucleotide precursor for mannose residues in cell surface polysaccharides. This enzyme participates in synthesis of the LPS O9 antigen.
